Type: protein
Organism: Homo sapiens

Targets:
1. [this protein] up-regulates FGFR2 by binding. PMID 8663044
2. [this protein] up-regulates FGFR4 by binding. PMID 1385111

Regulator: FGF4
Identifier: P08620
Protein name: Fibroblast growth factor 4